# Chloroprocaine
KEGG compound C07877

Properties
- Formula: C13H19ClN2O2
- Exact mass: 270.1135
- Mol weight: 270.75

Comment
- Same as: D07678

Cross-references
- CAS: 133-16-4
- PubChem: 10079
- ChEBI: 3636
- NIKKAJI: J5.584K
